cry3a (ZFIN:ZDB-GENE-010426-4)
GO-CAM causal activity model. Organism: Danio rerio.

Annotated activities:
- cry3a acts causally upstream of or within response to temperature stimulus [direct assay: PMID 16176122]
- cry3a acts causally upstream of or within negative regulation of DNA-templated transcription [direct assay: PMID 25630924]
- cry3a acts causally upstream of or within response to light stimulus [direct assay: PMID 16176122]